Organism: Agathobacter rectalis (strain ATCC 33656 / DSM 3377 / JCM 17463 / KCTC 5835 / VPI 0990) (Eubacterium rectale)

Member: Elongation factor P, gene efp (EUBREC_1433), UniProt C4Z8W1
  Location: Cytoplasm
  Function: Involved in peptide bond synthesis. Stimulates efficient translation and peptide-bond synthesis on native or reconstituted 70S ribosomes in vitro. Probably functions indirectly by altering the affinity of the ribosome for aminoacyl-tRNA, thus increasing their reactivity as acceptors for peptidyl transferase.
  Evidence for the pathway: by sequence model

Pathway: polypeptide chain elongation (protein biosynthesis) in Agathobacter rectalis (strain ATCC 33656 / DSM 3377 / JCM 17463 / KCTC 5835 / VPI 0990) (Eubacterium rectale).
